Relations of Homo sapiens RAB11B-AS1 in Comparative Toxicogenomics Database, through Pathway Commons

RAB11B-AS1 is affected by 17beta-estradiol [PMID 31614463]; benzo[a]pyrene [PMID 32234424]; cisplatin [PMID 27392435]; methylmercury chloride [PMID 28001369]; propofol [PMID 35238236]; rotenone [PMID 29955902]; sunitinib [PMID 31533062]; valproic acid [PMID 25979313, 29154799].